One subsystem of Smallbone2013 - Yeast metabolic model with modular rate law, merged with Pritchard 2002 (BioModels BIOMD0000000473), a genome-scale metabolic model of Saccharomyces cerevisiae S288C: 1 reaction.
The model assigns no subsystems; reactions are grouped by the KEGG pathway of their KEGG reaction, so a group may be only a fragment of its pathway.

1. hexokinase (D-glucose:ATP)
   ATP + D-glucose <=> ADP + D-glucose 6-phosphate  (cell)

Subsystem: Butirosin and neomycin biosynthesis